Reaction: H+ + NADPH + 3-Benzoylpyridine <-> Unknown + NADP+ (SABIO-RK)
MetaNetX Reaction: MNXR130664

Oryctolagus cuniculus: carbonyl reductase (NADPH) (EC 1.1.1.184).
  NADPH + H+ + 3-Benzoylpyridine => Unknown + NADP+; pH 5, 25 °C; Km(3-Benzoylpyridine) 1.8e-05 M, concentration(3-Benzoylpyridine) 0 to 0.001 M, concentration(NADPH) 8e-05 M
  NADPH + 3-Benzoylpyridine + H+ => NADP+ + Unknown; pH 5.4, 25 °C; Km(3-Benzoylpyridine) 0.00084 M, concentration(3-Benzoylpyridine) 0 to 0.001 M, concentration(NADPH) 8e-05 M
  NADPH + H+ + 3-Benzoylpyridine => Unknown + NADP+; pH 6, 25 °C; concentration(NADPH) 8e-05 M, concentration(3-Benzoylpyridine) 0 to 0.001 M, Km(3-Benzoylpyridine) 0.0083 M